Predicted GPI-anchored proteins

Organism: Plasmodium falciparum 3D7
Source: Malaria Parasite Metabolic Pathways (MPMP)

Category: Biochemistry > Post-translational - Other protein modifications

Roles in the map and the genes that fill them:
- PF3D7_0404400: 6-cysteine protein p36
- PF3D7_0404500
- PF3D7_1346700: 6-cysteine protein transmission blocking target antigen precursor
- PF3D7_1346800: 6-cysteine protein p47
- PF3D7_0317100: 6-cysteine protein
- PF3D7_0508000: 6-cysteine protein
- PF3D7_0612700: 6-cysteine protein p12
- PF3D7_0612800
- PF3D7_1364100: 6-cysteine protein p92
- PF3D7_0206800: merozoite surface protein 2
- PF3D7_0207000: merozoite surface protein 4
- PF3D7_0206900: merozoite surface protein 5
- PF3D7_0502400: ring-stage membrane protein 1 merozoite surface protein 8
- PF3D7_0620400: merozoite surface protein 10
- PF3D7_0419700
- PF3D7_0405900: apical sushi protein
- PF3D7_0304600: circumsporozoite (CS) protein
- PF3D7_0502500: conserved Plasmodium protein, unknown function
- PF3D7_0828800: GPI-anchored micronemal antigen
- PF3D7_0504500: molo1 domain-containing protein, putative
- PF3D7_0418800
- PF3D7_1031000: ookinete surface protein p25
- PF3D7_1030900: ookinete surface protein p28
- PF3D7_0620000: PIMMS43 protein
- PF3D7_0707300: rhoptry-associated membrane antigen
- PF3D7_1420700: surface protein P113
- PF3D7_1431400
- PF3D7_0514200
- PF3D7_113620
- PF3D7_1434400: conserved Plasmodium membrane protein, unknown function
